Regulator: NSMCE1 (NSE1 component of SMC5/6 complex)
Species: Homo sapiens
Database: CollecTRI2
Regulator class: candidate transcription cofactor
Content: signed links from curated resources and from text mining of abstracts (ExTRI2); counts in brackets are statements of an increase or a decrease

Targets with no sign in the literature, given a positive sign by the database's default rules (1):
- MMS19 (MMS19 cytosolic iron-sulfur assembly component): ExTRI2; PMID 29225034
